Pathway figure: Proteolysis in Alzheimer’s disease
Paper: Proteolysis in Alzheimer’s disease. Goran Periz, et al. EMBO Rep. 2000 Dec 15;1(6):477-478. PMC1083794, F1

Caption: Fig. 1. Possible models for the role of plasmin in the development of Alzheimer’s disease. In unaffected individuals (left), plasmin influences the balance of α and β pathway activity by stimulating the α pathway () and degrading Aβ. Aβ, in turn, induces the plasmin system in a feedback mechanism (; ; ). In individuals with Alzheimer’s disease (right), reduced plasmin in neuronal rafts shifts the proteolytic balance towards the β pathway, leading to increased Aβ production and plaque formation (Model 1) (). Alternatively, Aβ deposition may trigger inflammation, which induces inhibitors of the plasmin system, downregulating degradation and clearance of Aβ (Model 2) ().
